N-acyl-1-O-(1Z-alkenyl)-2-acyl-sn-glycero-3-phosphoethanolamine + H2O = 1-O-(1Z-alkenyl)-2-acyl-sn-glycero-3-phosphate + an N-acylethanolamine + H(+)
Rhea reaction RHEA:78347

Participants:
- N-acyl-1-O-(1Z-alkenyl)-2-acyl-sn-glycero-3-phosphoethanolamine [N-acyl-1-[(1Z)-alkenyl]-2-acyl-sn-glycero-3-phosphoethanolamine(1−)]: CHEBI:140451; formula C9H12NO8PR3, charge -1; SMILES [1*]/C=C\OC[C@H](COP(=O)([O-])OCCNC([3*])=O)OC([2*])=O
- H2O [water]: CHEBI:15377; formula H2O, charge 0; SMILES O
- 1-O-(1Z-alkenyl)-2-acyl-sn-glycero-3-phosphate [1-(Z)-alk-1-enyl-2-acyl-sn-glycero-3-phosphate(2−)]: CHEBI:77284; formula C6H7O7PR2, charge -2; SMILES */C=C\OC[C@H](COP(=O)([O-])[O-])OC(*)=O
- an N-acylethanolamine [N-acylethanolamine]: CHEBI:52640; formula C3H6NO2R, charge 0; SMILES *C(=O)NCCO
- H(+) [hydron]: CHEBI:15378; formula H, charge 1; SMILES [H+]
Reaction SMILES (left to right): [1*]/C=C\OC[C@H](COP(=O)([O-])OCCNC([3*])=O)OC([2*])=O.[H]O[H]>>*/C=C\OC[C@H](COP(=O)([O-])[O-])OC(*)=O.*C(=O)NCCO.[H+]
Status: approved, chemically balanced.
Cross-references: MetaCyc RXN-20550
General form of 1 reaction(s):
- 1-O-(1Z-octadecenoyl)-2-(9Z-octadecenoyl)-sn-glycero-3-phospho-N-hexadecanoyl-ethanolamine + H2O = 1-O-(1Z-octadecenoyl)-2-(9Z-octadecenoyl)-sn-glycero-3-phosphate + N-hexadecanoylethanolamine + H(+) (RHEA:56464)

Literature: PMID:21801852
